A compound

[Properties]
Formula: C12H9O2. Na
Exact mass: 208.0500
Mol weight: 208.19

[Classification]
Pesticides > Pesticides > Plant growth regulators > Auxins

Name of this compound: 1-Naphthaleneacetic acid sodium salt
KEGG compound C18534

[Cross-references]
CAS: 61-31-4
PubChem: 124489208
